CD52
Class: protein
Family: CD molecules
Genes: human CD52; mouse Cd52; rat Cd52

Ligands:
- Approved drug: alemtuzumab (antibody, binding; human; PMID 9593475)